Category: centrosome
Organism: Homo sapiens
Source: LOCATE, location

Members (123):
AJUBA, AKAP11, AKAP9, ALMS1, ANK1, ARL2BP, AURKB, AURKC, BBS4, BIRC5, BNC1, BRCA1, CAMK2A, CCNA2, CCNB1, CCT5, CD99L2, CDC14A, CDC16, CDC20, CDC25B, CDH23, CDK1, CDK5RAP2, CENPE, CENPH, CEP131, CEP152, CEP192, CEP250, CEP350, CEP57, CEP70, CETN1, CETN2, CETN3, CHEK2, CKAP5, CLASP1, CNTRL, CPAP, CRMP1, CSNK1A1, CSNK1D, CSNK1E, CTAG1B, CTAG2, DCTN1, DCTN3, DISC1
DLGAP5, EPB41, ERGIC1, ESPL1, FAM186B, FSD1, GDI2, GIMAP5, HAUS1, HMMR, ID1, INCENP, INTS7, KATNA1, KATNB1, KIF11, KIF15, LATS1, MACROH2A1, MAD1L1, MAP3K11, MAPRE2, MARK4, MEX3B, MTM1, NDE1, NDEL1, NIN, NPM1, NRAP, NUDT21, NUP85, PAFAH1B1, PARG, PARP3, PCGF5, PCM1, PCNT, PDE4D, PDE4DIP, PLK1, PLK2, PLK3, PLK4, PML, PPP4C, PPP4R1, PPP4R2, PRKAR2B, PROCR
PSEN1, PTP4A1, RABGAP1, RANBP1, RAPGEF3, RNF19A, SAC3D1, SDCCAG8, SPAST, SPATC1, TACC1, TACC2, TACC3, THAP6, TTC8, TUBD1, TUBE1, TUBGCP2, TUBGCP4, TUBGCP5, TUBGCP6, YPEL1, YPEL2